Regulated entity: FUNDC1
Type: protein
Organism: Homo sapiens
Identifier: Q8IVP5
Protein name: FUN14 domain-containing protein 1

Curated causal relations that act on it:
PGAM5 (Serine/threonine-protein phosphatase PGAM5, mitochondrial) up-regulates the activity of FUNDC1 by dephosphorylation.
  Evidence (PMID 24746696; Homo sapiens, HeLa cell): Here, we identify that the mitochondrially localized PGAM5 phosphatase interacts with and dephosphorylates FUNDC1 at serine 13 (Ser-13) upon hypoxia or carbonylcyanide p-trifluoromethoxyphenylhydrazone (FCCP) treatment. Dephosphorylation of FUNDC1 catalyzed by PGAM5 enhances its interaction with LC3, which is abrogated following knockdown of PGAM5 or the introduction of a cell-permeable unphosphorylated peptide encompassing the Ser-13 and LIR of FUNDC1. We further observed that CK2 phosphorylates FUNDC1 to reverse the effect of PGAM5 in mitophagy activation.

ULK1 (Serine/threonine-protein kinase ULK1) up-regulates the activity of FUNDC1 by phosphorylation at Ser17 (DYESDDDsYEVLDLT).
  Evidence (PMID 27757847; Homo sapiens): As we have mentioned previously, ULK1 kinase promotes the phosphorylation of FUNDC1 Ser17, enhancing the interaction with LC3B during mitophagy.
  Evidence (PMID 24671035; Homo sapiens, HeLa cell; done): Here, we show that ULK1 is upregulated and translocates to fragmented mitochondria upon mitophagy induction by either hypoxia or mitochondrial uncouplers. At mitochondria, ULK1 interacts with FUNDC1, phosphorylating it at serine 17, which enhances FUNDC1 binding to LC3.

CSNK2A1 (Casein kinase II subunit alpha) down-regulates the activity of FUNDC1 by phosphorylation at Ser13 (PPPQDYEsDDDSYEV).
  Evidence (PMID 24746696; Homo sapiens, HeLa cell): Here, we identify that the mitochondrially localized PGAM5 phosphatase interacts with and dephosphorylates FUNDC1 at serine 13 (Ser-13) upon hypoxia or carbonylcyanide p-trifluoromethoxyphenylhydrazone (FCCP) treatment. Dephosphorylation of FUNDC1 catalyzed by PGAM5 enhances its interaction with LC3, which is abrogated following knockdown of PGAM5 or the introduction of a cell-permeable unphosphorylated peptide encompassing the Ser-13 and LIR of FUNDC1. We further observed that CK2 phosphorylates FUNDC1 to reverse the effect of PGAM5 in mitophagy activation.